AT1G09250, transcription factor bHLH149 (Arabidopsis thaliana)

Lipid-related gene in the LIPID MAPS Proteome Database (LMP011366). Gene ID 837446. UniProt O80482.

Synonyms: T12M4.4; T12M4_4
Alternate names: transcription factor bHLH149
Function: Atypical bHLH transcription factor probably unable to bind DNA. Negatively regulates brassinosteroid signaling. {ECO:0000269 PubMed:20023194}.
Similarity: Contains 1 bHLH (basic helix-loop-helix) domain. {ECO:0000255 PROSITE-ProRule:PRU00981}.
Subcellular Location: Nucleus {ECO:0000255 PROSITE- ProRule:PRU00981}.
Subunit: Homodimer (Probable). Interacts with PRE3. {ECO:0000269 PubMed:20023194, ECO:0000305}.
GO function: DNA binding (IEA); sequence-specific DNA binding transcription factor activity (ISS)
GO process: transcription, DNA-templated (IEA)
GO component: nucleus (IEA)
Domains: Myc-type, basic helix-loop-helix (bHLH) domain